# CBFA2T3
Organism: Homo sapiens

Complexes listed under this subunit:
CBFA2T3-ZNF652: CBFA2T3, ZNF652 [SPIKE]